Candidate Homo sapiens genes, from OCR of the figure and alias matching: EFNB1, FGF10, EPHB2, SHOX2, BMPR1A, BMP4, SHH, MSX1, MN1, TBX22, MEOX2, BARX1, OSR2, OSR1, FGF7

Caption: Molecular control of palatal shelf growth and patterning. (A) Signaling interactions controlling anterior palatal growth. Sonic hedgehog (Shh) is expressed in the oral epithelium and binds to its receptor patched 1 (Ptc) in the underlying mesenchyme to permit smoothened (Smo) activation of palatal cell proliferation. Fibroblast growth factor 10 (Fgf10) is expressed in the palatal mesenchyme and binds to its receptor Fgfr2b in the palatal epithelium to regulate cell proliferation and survival. Fgf10 and Shh signaling maintain expression of each other to drive palatal outgrowth. Bone morphogenetic protein (Bmp) signaling through the Bmpr1a receptor in the mesenchyme regulates palate growth and expression of Msx1 and Shox2. Bmp signaling is also involved in maintaining Shh expression in the palatal epithelium. Anterior palatal outgrowth is controlled additionally by ephrin B1 (EfnB1) signaling through its receptors EphB2 and EphB3. (B) Genes involved in development of the posterior palate. Mn1, Tbx22, Meox2 and Barx1, which are expressed specifically in the posterior part of the palatal mesenchyme, regulate posterior palatal outgrowth, with Tbx22 acting downstream of Mn1. (C) Pathways responsible for mediolateral patterning of the palatal shelves during vertical outgrowth. Osr1 expression is restricted to the lateral mesenchyme whereas Osr2 is expressed at high levels within the lateral part of the mesenchyme but also in the medial mesenchyme. The expression of both Osr1 and Osr2 is dependent on Shh signaling. An additional pathway involving Dlx5-Fgf7 signaling, which is able to repress Shh signaling, also controls outgrowth along the mediolateral axis. Although not marked in A and B, the mediolateral patterning pathways function throughout the AP axis of the developing palatal shelves; in C we have illustrated the AP axis (dashed line) in the middle palate. Illustrations represent the palatal shelves at specified positions along the AP axis at E13.5. Arrows represent inductive relationships, solid lines represent direct physical interaction, and blunt arrows indicate inhibition.
Paper: Palatogenesis: morphogenetic and molecular mechanisms of secondary palate development. Jeffrey O. Bush, et al. Development. 2012 Jan 15;139(2):231-243. PMC3243091, Fig. 2
Pathway figure: Molecular control of palatal shelf growth and patterning
